Caption: Model illustrating how PNU attenuates nicotine plus HFD–induced hepatic steatosis. Nicotine plus an HFD promotes abdominal lipolysis, resulting in FFA release from adipose tissue into the circulation, thereby contributing to the buildup of lipids as TG in the liver. In addition, nicotine plus an HFD could promote hepatic lipogenesis through inactivation of AMPK and activation of its downstream target ACC, leading to the development of hepatic steatosis. Inactivation of AMPK can also stimulate lipogenesis through upregulation of key genes in the lipogenic pathway such as FAS and ACC by activating the transcription factor sSREBP-1c. Intrahepatic lipid accumulation can also trigger hepatocellular apoptosis through generation of oxidative stress. AMPK inactivation could further sensitize liver cells to nicotine plus HFD–induced apoptosis. PNU seems to protect nicotine plus HFD–induced hepatic steatosis through suppression of oxidative stress and activation of AMPK signaling, together with inhibition of its downstream target, including SREBP1c, ACC, and FAS. FFA, free fatty acid; ROS, reactive oxygen species; TG, triglyceride.
Paper: α7-Nicotinic Acetylcholine Receptor Agonist Ameliorates Nicotine Plus High-Fat Diet–Induced Hepatic Steatosis in Male Mice by Inhibiting Oxidative Stress and Stimulating AMPK Signaling. Mohammad Kamrul Hasan, et al. Endocrinology. 2018 Feb;159(2):931-944. PMC5776480, Figure 6
Pathway figure: PNU attenuates nicotine plus HFD–induced hepatic steatosis
